Chorismate biosynthesis in Solanum lycopersicum (Tomato) (Lycopersicon esculentum)

Class: Metabolic intermediate biosynthesis

Sub-pathway: chorismate from D-erythrose 4-phosphate and phosphoenolpyruvate
Step 1 of 7: Phospho-2-dehydro-3-deoxyheptonate aldolase 1, chloroplastic, UniProt P37215, EC 2.5.1.54
  D-erythrose 4-phosphate + phosphoenolpyruvate + H2O = 7-phospho-2-dehydro-3-deoxy-D-arabino-heptonate + phosphate [RHEA:14717]
  Location: Plastid, chloroplast
  Function: May be involved in the synthesis of secondary metabolites derived from intermediates of the pre-chorismate pathway up to shikimate.
Step 1 of 7: Phospho-2-dehydro-3-deoxyheptonate aldolase 2, chloroplastic, UniProt P37216, EC 2.5.1.54
  D-erythrose 4-phosphate + phosphoenolpyruvate + H2O = 7-phospho-2-dehydro-3-deoxy-D-arabino-heptonate + phosphate [RHEA:14717]
  Location: Plastid, chloroplast
Step 2 of 7: 3-dehydroquinate synthase, chloroplastic, gene DHQS (Solyc02g083590), UniProt Q8RU74, EC 4.2.3.4
  7-phospho-2-dehydro-3-deoxy-D-arabino-heptonate = 3-dehydroquinate + phosphate [RHEA:21968]
  Cofactors: a divalent metal cation, NAD(+)
  Location: Plastid, chloroplast
  Function: Catalyzes the second step in the shikimate pathway.
Step 5 of 7: Shikimate kinase, chloroplastic, gene SK, UniProt Q00497, EC 2.7.1.71
  shikimate + ATP = 3-phosphoshikimate + ADP + H(+) [RHEA:13121] PMID:1338949
  Cofactors: Mg(2+)
  Location: Plastid, chloroplast
  Function: Catalyzes the specific phosphorylation of the 3-hydroxyl group of shikimic acid using ATP as a cosubstrate.
Step 6 of 7: 3-phosphoshikimate 1-carboxyvinyltransferase, chloroplastic, UniProt P10748, EC 2.5.1.19
  3-phosphoshikimate + phosphoenolpyruvate => 5-O-(1-carboxyvinyl)-3-phosphoshikimate + phosphate [RHEA:21256]
  Location: Plastid, chloroplast
  Function: Catalyzes the transfer of the enolpyruvyl moiety of phosphoenolpyruvate (PEP) to the 5-hydroxyl of shikimate-3-phosphate (S3P) to produce enolpyruvyl shikimate-3-phosphate and inorganic phosphate.
  Evidence for the pathway: by similarity
Step 7 of 7: Chorismate synthase 1, chloroplastic, gene CS1, UniProt Q42884, EC 4.2.3.5
  5-O-(1-carboxyvinyl)-3-phosphoshikimate = chorismate + phosphate [RHEA:21020]
  Cofactors: FMNH2
  Location: Plastid, chloroplast
Step 7 of 7: Chorismate synthase 2, chloroplastic, gene CS2, UniProt Q42885, EC 4.2.3.5
  5-O-(1-carboxyvinyl)-3-phosphoshikimate = chorismate + phosphate [RHEA:21020]
  Cofactors: FMNH2
  Location: Plastid, chloroplast
  Function: Catalyzes the last common step of the biosynthesis of aromatic amino acids, produced via the shikimic acid pathway.
